Plant metabolic orientation of hormone interplay, carbon partitioning and responses on mycorrhizal development under high available P
Unraveling the Initial Plant Hormone Signaling, Metabolic Mechanisms and Plant Defense Triggering the Endomycorrhizal Symbiosis Behavior. Alberico Bedini, et al. Front Plant Sci. 2018;9:1800. PMC6304697, F4

Plant metabolic orientation of hormone interplay, carbon partitioning and responses on mycorrhizal development under high available P. Box and arrow color indicate repression (red), or promotion (green). Orange boxes and black arrows are used for uncertain conditions. Based on the literature survey, high available P affects mycorrhizal performances mainly due to the activity of mycorrhiza-inhibiting hormones (such as GA, SA, and ET), and in which SAR is potentialized. This goes together with a non-favorable metabolic frame which seems connected to an enhanced photosynthesis activity, lower translocation of photosynthetats from shoots to roots, a continuous flow of sugars processed via glycolysis, lipogenesis, and TCA, but also reduced fermentation activity and higher oxidative potential (reduced NADH+H+ cytosolic pool). In this system, lower free amounts of compounds (sugars, aminoacids, SL, and carboxylate acids) are released in the root exudate, thus reducing possible molecular dialog between AM fungi and plant root. In addition, high P favors electron partitioning toward the plant COX pathway, thus participating to ATP formation. It is questioned if this metabolic flux is accompanied by higher oxygen consumption by plant cells, which may become less available for the fungus (as aerobic organism) under high P. ABA, abscisic acid; JA, jasmonate; GA, gibberellins; SA, salicylic acid; SL, strigolactones; ET, ethylene; CK, cytokinins; IAA, auxins; BR, brassinosteroids; PR, pathogenesis related protein; ISR, induced systemic response; SAR, systemic acquired resistance; AOX, alternative oxidase; COX, cytochrome oxidase; CytC, cytochrome C; TCA, Krebs cycle; NADPH ox., NADPH oxydase; polyamine ox., polyamine oxydase; GSE, germinative spore exudate; G3P, Glycerol 3-phosphate.
